Compound: Sodium deoxycholate
KEGG compound C11171

[Properties]
- Formula: C24H39O4. Na
- Exact mass: 414.2746
- Mol weight: 414.55

[Cross-references]
- CAS: 302-95-4
- PubChem: 13353
- ChEBI: 9177
- NIKKAJI: J21.480I
